# Inhibition of H2AK15 ubiquitination
KEGG network element N02060, Homo sapiens
Type: Reference

[Definition]
TIP60C -| RNF168 -- (H2AK15+Ub)

[Steps]
Step 1: TIP60C (KAT5+EP400+EPC1+RUVBL1+RUVBL2+ING3+MORF4L1+MBTD1+YEATS4+TRRAP+BRD8+DMAP1+ACTL6A+VPS72+MEAF6+MRGBP+ACTB) inhibits RNF168.
Step 2: RNF168 binds (H2AK15+Ub) (H2AX+UBB).

[Genes]
- KAT5; histone acetyltransferase KAT5 isoform 2 (GeneID 10524)
- EP400; E1A-binding protein p400 (GeneID 57634)
- EPC1; enhancer of polycomb homolog 1 isoform a (GeneID 80314)
- RUVBL1; ruvB-like 1 isoform 1 (GeneID 8607)
- RUVBL2; ruvB-like 2 isoform 1 (GeneID 10856)
- ING3; inhibitor of growth protein 3 isoform 1 (GeneID 54556)
- MORF4L1; mortality factor 4-like protein 1 isoform 2 (GeneID 10933)
- MBTD1; MBT domain-containing protein 1 (GeneID 54799)
- YEATS4; YEATS domain-containing protein 4 isoform 1 (GeneID 8089)
- TRRAP; transformation/transcription domain-associated protein isoform 1 (GeneID 8295)
- BRD8; bromodomain-containing protein 8 isoform 2 (GeneID 10902)
- DMAP1; DNA methyltransferase 1-associated protein 1 (GeneID 55929)
- ACTL6A; actin-like protein 6A isoform 1 (GeneID 86)
- VPS72; vacuolar protein sorting-associated protein 72 homolog isoform 2 (GeneID 6944)
- MEAF6; chromatin modification-related protein MEAF6 isoform 2 (GeneID 64769)
- MRGBP; MRG/MORF4L-binding protein (GeneID 55257)
- ACTB; actin, cytoplasmic 1 (GeneID 60)
- RNF168; E3 ubiquitin-protein ligase RNF168 (GeneID 165918)
- H2AX; histone H2AX (GeneID 3014)
- UBB; polyubiquitin-B precursor (GeneID 7314)

[Network maps]
- Double-strand break repair (nt06506)

[Pathways]
- Non-homologous end-joining (hsa03450)

[References]
- Jacquet K et al. The TIP60 Complex Regulates Bivalent Chromatin Recognition by 53BP1 through Direct H4K20me Binding and H2AK15 Acetylation. Mol Cell 62:409-421 (2016) PMID:27153538
- Hashemi F et al. Functions of TIP60/NuA4 Complex Subunits in Cell Differentiation. Cells 14:cells14211720 (2025) PMID:41227365
